Text mining of the figure suggests these Homo sapiens genes: IRF5, TLR9, TLR7, RIGI, MYD88, TRAF6, IRAK1, TBK1, IRF3
Text mining of the figure suggests these Mus musculus genes: Irf5, Tlr9, Tlr7, Rigi, Myd88, Traf6, Irak1, Irf7, Tbk1

Caption: The role of IRF-5 in the innate antiviral response. Following infection, viral nuclei acids are recognized by membrane-bound TLR and cytoplasmic RIG-I/MDA5 receptors. Our data, in conjunction with data of others (), have shown that IRF-5 is activated by TLR7- or TLR9-, MyD88-dependent pathway. Activated IRF-5 stimulates expression of IFNA and IFNB genes as well as the inflammatory cytokines. However, although the role of IRF-5 in the activation of type I IFN genes is restricted to the MyD88 pathway and to cells that express the TLR7 or TLR9 receptors, the activation of the inflammatory genes by TLR4 and TLR3 seems also to be dependent on IRF-5, and consequently the role of IRF-5 in the induction of these inflammatory cytokines is broader and less cell type-restricted. There is no evidence that IRF-5 plays a substantial, if any, role in the RigI, IPS1 (VISA/MAVS/CARDif) pathway, and whether it can be activated by the MAD5 pathways is yet to be determined.
Paper: Functional Characterization of Murine Interferon Regulatory Factor 5 (IRF-5) and Its Role in the Innate Antiviral Response. Andrea Paun, et al. J Biol Chem. 2008 May 23;283(21):14295-14308. PMC2386920, F7
Pathway figure: IRF-5 in the innate antiviral response
